MNXR161399: Phospholipid: diacylglycerol acyltransferase (16:1(9Z)/16:1(9Z)/18:2(9Z,12Z))

Reaction: 1-18:2(9Z,12Z)-2-lysophosphatidylethanolamine (MNXM1091656) + Triacylglycerol (16:1(9Z)/16:1(9Z)/18:2(9Z,12Z)) (MNXM1094197) = Phosphatidylethanolamine(18:2(9Z,12Z)/18:2(9Z,12Z)) (MNXM1093887) + 1,2-Diacyl-sn-glycerol (dihexadec-9-enoyl, n-C16:1) (MNXM3774)
Not balanced or not checked.

The same reaction in each source database:
- BiGG PLDAGAT_HDE_HDE_LNA_PE_13_c (Phospholipid: diacylglycerol acyltransferase (16:1(9Z)/16:1(9Z)/18:2(9Z,12Z))): 1-18:2(9Z,12Z)-2-lysophosphatidylethanolamine + Triacylglycerol (16:1(9Z)/16:1(9Z)/18:2(9Z,12Z)) = 1,2-Diacyl-sn-glycerol (dihexadec-9-enoyl, n-C16:1) + Phosphatidylethanolamine(18:2(9Z,12Z)/18:2(9Z,12Z))
